Pathway figure: BAP1 in the Ferroptosis signaling pathway
Paper: Dysregulation of ubiquitination modification in renal cell carcinoma. Hongjie You, et al. Front Genet. 2024;15(NA). PMC11693700, F5
Automatic matches of the figure's words to Homo sapiens gene names (unchecked): SLC7A11, VHL, BAP1, GSS, GPX4

Caption: The role of BAP1 in the Ferroptosis signaling pathway. BAP1 promotes ferroptosis by ubiquitinating H2A on the SLC7A11 promoter, a component of the Xc-transporter, thereby reducing glutathione synthesis and GPX4 generation
